Organism: Homo sapiens
Source: DisGeNet, disease

Members (6):
ATXN7, CLN6, TSEN2, TSEN34, TSEN54, TTPA

Category: Vision Disorders